Type: synthetic organic, approved drug

Targets:
β1-adrenoceptor [Adrb1] (antagonist; pA2 6.8; rat; PMID 31837330)
β1-adrenoceptor [ADRB1] (antagonist, selective; pKi 5.8-7.6; human; PMID 15060759, 10079020, 15655528, 10372227, 41485077)
β1-adrenoceptor [ADRB1] (antagonist; pA2 6.6-6.9; human; PMID 15716385)
β2-adrenoceptor [ADRB2] (antagonist; pA2 4.8-6.2; human; PMID 12920204)
β2-adrenoceptor [ADRB2] (antagonist; pKi 5.1-6.0; human; PMID 10079020, 15655528, 10372227, 41485077)
β3-adrenoceptor [ADRB3] (antagonist; pKi 3.6-4.1; human; PMID 10079020, 15655528)

Ligand: atenolol